Dimethylallyl diphosphate biosynthesis in Bacillus anthracis

Class: Isoprenoid biosynthesis

Sub-pathway: dimethylallyl diphosphate from (2E)-4-hydroxy-3-methylbutenyl diphosphate
Step 1 of 1: 4-hydroxy-3-methylbut-2-enyl diphosphate reductase, gene ispH (BA_4511), UniProt Q81LU9, EC 1.17.7.4
  isopentenyl diphosphate + 2 oxidized [2Fe-2S]-[ferredoxin] + H2O = (2E)-4-hydroxy-3-methylbut-2-enyl diphosphate + 2 reduced [2Fe-2S]-[ferredoxin] + 2 H(+) [RHEA:24488]
  dimethylallyl diphosphate + 2 oxidized [2Fe-2S]-[ferredoxin] + H2O = (2E)-4-hydroxy-3-methylbut-2-enyl diphosphate + 2 reduced [2Fe-2S]-[ferredoxin] + 2 H(+) [RHEA:24825]
  Cofactors: [4Fe-4S] cluster
  Function: Catalyzes the conversion of 1-hydroxy-2-methyl-2-(E)-butenyl 4-diphosphate (HMBPP) into a mixture of isopentenyl diphosphate (IPP) and dimethylallyl diphosphate (DMAPP). Acts in the terminal step of the DOXP/MEP pathway for isoprenoid precursor biosynthesis.
  Evidence for the pathway: by sequence model
